MNXR97299: Omega-3 desaturase (18:2(9Z,12Z)/16:3(7Z,10Z,13Z)) (DGDG)

Reaction: Digalactosyldiacylglycerol (1-(9Z,12Z)-octadecadienoyl,2-(7Z,10Z)-hexadecadienoyl, 18:2(9Z,12Z)/16:2(7Z,10Z)) (MNXM145899) + an oxidized ferredoxin [iron-sulfur] cluster (MNXM178) + O2 (MNXM735438) + 4 NADPH (MNXM738702) = Digalactosyldiacylglycerol (1-(9Z,12Z)-octadecadienoyl,2-(7Z,10Z,13Z)-hexadecatrienoyl, 18:2(9Z,12Z)/16:3(7Z,10Z,13Z)) (MNXM146275) + a reduced ferredoxin [iron-sulfur] cluster (MNXM169) + 4 NADP(+) (MNXM5) + 2 H2O (WATER)
Not balanced or not checked.

The same reaction in each source database:
- BiGG DGDGW3DS1829Z12Z1637Z10Z13Z (Omega-3 desaturase (18:2(9Z,12Z)/16:3(7Z,10Z,13Z)) (DGDG)): Digalactosyldiacylglycerol (1-(9Z,12Z)-octadecadienoyl,2-(7Z,10Z,13Z)-hexadecatrienoyl, 18:2(9Z,12Z)/16:3(7Z,10Z,13Z)) + Reduced ferredoxin + 2 H2O H2O + 4 Nicotinamide adenine dinucleotide phosphate = Digalactosyldiacylglycerol (1-(9Z,12Z)-octadecadienoyl,2-(7Z,10Z)-hexadecadienoyl, 18:2(9Z,12Z)/16:2(7Z,10Z)) + Oxidized ferredoxin + 4 Nicotinamide adenine dinucleotide phosphate - reduced + O2 O2
- ModelSEED rxn34917 (omega-3 desaturase (18:2(9Z,12Z)/16:3(7Z,10Z,13Z)) (DGDG); R_DGDGW3DS1829Z12Z1637Z10Z13Z): 4 NADPH + O2 + Oxidizedferredoxin + Digalactosyldiacylglycerol (1-(9Z,12Z)-octadecadienoyl,2-(7Z,10Z)-hexadecadienoyl, 18:2(9Z,12Z)/16:2(7Z,10Z)) = 2 H2O + 4 NADP + Reducedferredoxin + Digalactosyldiacylglycerol (1-(9Z,12Z)-octadecadienoyl,2-(7Z,10Z,13Z)-hexadecatrienoyl, 18:2(9Z,12Z)/16:3(7Z,10Z,13Z))
